Pathway: wybutosine-tRNA(Phe) biosynthesis
Organism: Candida glabrata (strain ATCC 2001 / BCRC 20586 / JCM 3761 / NBRC 0622 / NRRL Y-65 / CBS 138) (Yeast) (Nakaseomyces glabratus)

Class: tRNA modification

Member: tRNA wybutosine-synthesizing protein 4, gene PPM2 (CAGL0B01485g), UniProt Q6FXA5, EC 2.1.1.290, 2.3.1.231
  7-[(3S)-3-amino-3-carboxypropyl]wyosine(37) in tRNA(Phe) + S-adenosyl-L-methionine = 7-[(3S)-(3-amino-3-methoxycarbonyl)propyl]wyosine(37) in tRNA(Phe) + S-adenosyl-L-homocysteine [RHEA:36903]
  7-[(3S)-(3-amino-3-methoxycarbonyl)propyl]wyosine(37) in tRNA(Phe) + S-adenosyl-L-methionine + CO2 = wybutosine(37) in tRNA(Phe) + S-adenosyl-L-homocysteine + 2 H(+) [RHEA:37119]
  Location: Cytoplasm
